Reaction: L-valine [side 1] + Na(+) [side 2] + L-methionine [side 2] = L-valine [side 2] + Na(+) [side 1] + L-methionine [side 1]
Mass and charge balanced. Transport between compartments.
Compounds:
- L-valine (MNXM199; chebi:57762), C5H11NO2, charge 0, SMILES CC(C)[C@H]([NH3+])C(=O)[O-]
- Na(+) (MNXM27; chebi:29101), Na, charge 1, SMILES [Na+]
- L-methionine (MNXM738804; chebi:57844), C5H11NO2S, charge 0, SMILES CSCC[C@H]([NH3+])C(=O)[O-]

The same reaction in each source database:
- BiGG: L-Methionine [cytosol] + Sodium [cytosol] + L-Valine [extracellular] = L-Valine [cytosol] + L-Methionine [extracellular] + Sodium [extracellular]
- VMH: Sodium [extracellular] + L-methionine [extracellular] + L-valine [cytosol] => Sodium [cytosol] + L-methionine [cytosol] + L-valine [extracellular]

Names: Y+LAT2 Utilized transport

Source identifiers: BiGG r1743, VMH r1743
MetaNetX MNXR105670
